Metabolic pathways of extracts of P
Biotransformation and in Vitro Metabolic Profile of Bioactive Extracts from a Traditional Miao-Nationality Herbal Medicine, Polygonum capitatum. Chi-Yu He, et al. Molecules. 2014 Jul;19(7):10291-10308. PMC6270779, S4

Metabolic pathways of extracts of P. capitatum in intestinal flora incubation in vitro. (a): metabolite pathway of FR429 in extracts; (b): metabolite pathway of quercetrin in extracts.
